GMP biosynthesis in Geotalea daltonii (strain DSM 22248 / JCM 15807 / FRC-32) (Geobacter daltonii)

Class: Purine metabolism

Sub-pathway: GMP from XMP (L-Gln route)
Step 1 of 1: GMP synthase [glutamine-hydrolyzing], gene guaA (Geob_2182), UniProt B9M9G4, EC 6.3.5.2
  XMP + L-glutamine + ATP + H2O = GMP + L-glutamate + AMP + diphosphate + 2 H(+) [RHEA:11680]
  Evidence for the pathway: by sequence model
